Cytosol;Primary cilium transition zone
Organism: Homo sapiens
Source: HPA subcellular, main location

Members (3):
- EFCAB7, SH3PXD2A, ULK4